Reaction: C00709 (MNXM496876) + hydrogen cyanide (MNXM727657) = Cyanohydrin (MNXM728224)
Not balanced or not checked.
Compounds:
- C00709 (MNXM496876; seedM:cpd29918)
- hydrogen cyanide (MNXM727657; chebi:18407), CHN, charge 0, SMILES [H]C#N
- Cyanohydrin (MNXM728224; seedM:cpd12754), C2HNO*2, charge 0, SMILES [*]C([*])(O)C#N

The same reaction in each source database:
- ModelSEED: Cyanohydrin = HCN + C00709

Names: (R)-mandelonitrile lyase, putative / (R)-oxynitrilase, putative or serine carboxypeptidase-like 27; R02811_c; (R)-mandelonitrile lyase; hydroxymandelonitrile lyase
EC numbers: 4.1.2.10 ((R)-mandelonitrile lyase); 4.1.2.11 (hydroxymandelonitrile lyase)
Source identifiers: ModelSEED rxn31668
MetaNetX MNXR179980
